human cytomegalovirus and map kinase pathways

Organism: Homo sapiens
Source: BioCarta (as imported by the Pathway Interaction Database) hcmvpathway

Steps (the source gives no order; links and order are inferred where one step's product is used by another):

(1) Transport
CMV [extracellular region] -> CMV
Followed by: step 2, step 9, step 16, step 14

(2)
PI3K -> PI3K {active}
Catalysed by: CMV
Where:
  PI3K = complex of PI3K regulatory subunit polypeptide 1 (PIK3R1), phosphatidylinositol-4,5-bisphosphate 3-kinase (PIK3CA)
  PI3K {active} = complex of PI3K regulatory subunit polypeptide 1 (PIK3R1), phosphatidylinositol-4,5-bisphosphate 3-kinase (PIK3CA)
Followed by: step 6, step 7, step 3, step 8

(3)
PIP2 -> PIP3
Catalysed by: PI3K {active}
Followed by: step 4

(4)
PDK-1 (PDPK1) -> PDK-1 (PDPK1) {active}
Catalysed by: PIP3
Followed by: step 5

(5)
AKT (AKT1) -> AKT (AKT1) {active}
Catalysed by: PDK-1 (PDPK1) {active}

(6)
NF-kappa-B {form 2} -> NF-kappa-B {active, form 1}
Location: nucleus
Catalysed by: PI3K {active}
Where:
  NF-kappa-B {form 2} = complex of p50, RELA
  NF-kappa-B {active, form 1} = complex of p50, RELA

(7)
SP1 -> SP1 {active}
Location: nucleus
Catalysed by: PI3K {active}

(8)
CREB (CREB1) -> CREB (CREB1) {active}
Location: nucleus
Catalysed by: PI3K {active}

(9)
MEK2 (MAP2K2) + MEK1 (MAP2K1) -> MEK1 (MAP2K1) {active} + MEK2 (MAP2K2) {active}
Catalysed by: CMV
Followed by: step 10

(10)
ERK1 (MAPK3) + ERK2 (MAPK1) -> ERK2 (MAPK1) {active} + ERK1 (MAPK3) {active}
Catalysed by: MEK1 (MAP2K1) {active} | MEK2 (MAP2K2) {active}
Followed by: step 11, step 12, step 13

(11)
SP1 -> SP1 {active}
Location: nucleus
Catalysed by: ERK2 (MAPK1) {active} | ERK1 (MAPK3) {active}

(12)
NF-kappa-B {form 2} -> NF-kappa-B {active, form 1}
Location: nucleus
Catalysed by: ERK1 (MAPK3) {active} | ERK2 (MAPK1) {active}

(13)
CREB (CREB1) -> CREB (CREB1) {active}
Location: nucleus
Catalysed by: ERK2 (MAPK1) {active} | ERK1 (MAPK3) {active}

(14)
MEK6 (MAP2K6) + MEK3 (MAP2K3) -> MEK3 (MAP2K3) {active} + MEK6 (MAP2K6) {active}
Catalysed by: CMV
Followed by: step 15

(15)
p38 (MAPK14) -> p38 (MAPK14) {active}
Catalysed by: MEK6 (MAP2K6) {active} | MEK3 (MAP2K3) {active}
Followed by: step 21, step 22, step 23, step 24

(16)
MEKK1 (MAP3K1) -> MEKK1 (MAP3K1) {active}
Catalysed by: CMV
Followed by: step 17, step 18, step 19

(17)
CREB (CREB1) -> CREB (CREB1) {active}
Location: nucleus
Catalysed by: MEKK1 (MAP3K1) {active}

(18)
NF-kappa-B {form 2} -> NF-kappa-B {active, form 1}
Location: nucleus
Catalysed by: MEKK1 (MAP3K1) {active}

(19)
SP1 -> SP1 {active}
Location: nucleus
Catalysed by: MEKK1 (MAP3K1) {active}

(20)
p38 (MAPK14) -> p38 (MAPK14) {active}
Catalysed by: MEKK1 (MAP3K1)
Followed by: step 21, step 22, step 23, step 24

(21)
CREB (CREB1) -> CREB (CREB1) {active}
Location: nucleus
Catalysed by: p38 (MAPK14) {active}

(22)
SP1 -> SP1 {active}
Location: nucleus
Catalysed by: p38 (MAPK14) {active}

(23)
RB (RB1) -> RB (RB1) {active}
Catalysed by: p38 (MAPK14) {active}

(24)
NF-kappa-B {form 2} -> NF-kappa-B {active, form 1}
Location: nucleus
Catalysed by: p38 (MAPK14) {active}

Members (16): AKT1, CREB1, MAP2K1, MAP2K2, MAP2K3, MAP2K6, MAP3K1, MAPK1, MAPK14, MAPK3, PDPK1, PIK3CA, PIK3R1, RB1, RELA, SP1